Hydroxyoctadecadienoates

SwissLipids class SLM:000501329.
Parent class: Octadecanoid derivatives
ChEBI: CHEBI:131861
Lipid structures in the class: 6